Pathway figure: ER stress and chemo-resistance: Role of protein kinase R-like endoplasmic reticulum kinase (PERK)
Paper: Chemotherapy Resistance Explained through Endoplasmic Reticulum Stress-Dependent Signaling. Entaz Bahar, et al. Cancers (Basel). 2019 Mar;11(3):338. PMC6468910, F3
Text mining of the figure suggests these Homo sapiens genes: OAT, KEAP1, BAX, EIF2A, HIF1A, ATF4

Caption: ER stress and chemo-resistance: Role of protein kinase R-like endoplasmic reticulum kinase (PERK). The anti-neoplastic drugs, possess ERS-mediated apoptosis and exert their anticancer effect by entering the tumor cells, using influx transporters, including an organic anion transporter (OAT), organic anion-transporting polypeptide (OATP), organic cation transporter (OCT), and a copper transporter (Ctr). On the other hand, ATP-dependent multidrug transporters of the carrier-mediated, ubiquitous superfamily of ATP-binding cassette (ABC) proteins actively efflux chemotherapeutic agents out of the cell. ABC proteins include the multidrug resistance protein (MDR), which confer resistance to many anticancer drugs in cancer cells. The ERS-mediated activated PERK, phosphorylates eukaryotic translation initiation factor-2α (eIF2α) and nuclear factor erythroid 2 (NFE2)-related factor 2 (Nrf2). Activation of PERK via agents that trigger the ERSR, promotes a dissociation of the cytoplasmic Nrf2/Keap1, and the Nrf2 possess its cyto-protective activity by activating detoxifying enzyme systems, including the cytochrome P450 (CYP) system, glutathione-S-transferases (GSTs), thus, reducing ROS, leading to the prevention of apoptosis in cancer cells. The GSTs ensure a high GSH concentration and GSH-transporters inside cancer cells, which are associated with a high resistance to chemotherapeutic agents. The GSH exhibits cancer cell resistance to anti-neoplastic treatments, either by inhibition of apoptosis or chemotherapeutic drug detoxification, by the GSH-drug conjugation, followed by efflux through the GSH-pump of MRP transporters. The activated PERK-Nrf2 signaling, upregulates the multidrug resistance protein 1 (MRP1), by the activation of antioxidant enzymes (HO-1, SOD, catalase, etc.) that neutralize the reactive oxygen species (ROS) and increases the drug efflux, leading to a reduction in the ROS levels. Nrf2 stabilization by the exposure of antioxidant enzymes, leads to an increased Bcl-2/Bax ratio, subsequently reducing apoptosis and increasing cell survival, by regulation of Topo II, p53, and its target gene p21. The PERK activity can induce cellular inhibitor of apoptosis (cIAP1 and cIAP2) proteins, by the activation of phosphatidylinositol 3-kinase (PI3K)-Akt signaling pathway, leading to chemotherapy resistance.
